Relations of Homo sapiens ZNF384 in Comparative Toxicogenomics Database, through Pathway Commons
This database curates links between chemicals and genes. Its gene-to-gene pairs are inferred by rule, often only because both genes are linked to the same chemical, so the cited papers may not show a direct effect.

ZNF384 has its expression controlled by INS [PMID 28628672].
ZNF384 has its state changed by OGA.
ZNF384 is affected by 3-isobutyl-1-methyl-7H-xanthine [PMID 28628672]; Arsenic [PMID 25304211]; CGP 52608 [PMID 28238834]; Delta(9)-tetrahydrocannabinol [PMID 29691375]; bisphenol F [PMID 28628672]; cadmium atom [PMID 35301059]; cyclosporin A [PMID 25562108]; dexamethasone [PMID 28628672]; dicrotophos [PMID 28302478]; doxorubicin [PMID 29803840]; enzyme inhibitor [PMID 23301498]; indometacin [PMID 28628672]; methylarsonous acid [PMID 24625837]; sunitinib [PMID 31533062]; valproic acid [PMID 25979313].
ZNF384 is in a complex with RORA.